Regulon: RbsR regulon
Species: Serratia proteamaculans 568
Database: RegPrecise 3
Biological process: Ribose utilization
Effector: Ribose
Regulator family: LacI
Regulator locus tag: Spro_4896
Regulog: RbsR - Enterobacteriales
Regulator type: Transcription factor
Regulation mode: repressor
Size: 6 genes in 1 operons
Method: comparative genomics reconstruction; positions are relative to the first gene's start codon

Regulated operons:
- rbsD-rbsA-rbsC-rbsB-rbsK-rbsR. Sites: CCAGCGAAACGTTTCGATAG at -117 (score 6.8); CAAGCGAAACGTTTCGCTGG at -37 (score 6.9). Genes: rbsD (Spro_4901): D-ribose pyranase (D-ribose mutarotase) (EC 5.5.1.n1); rbsA (Spro_4900): Ribose ABC transport system, ATP-binding protein RbsA (TC 3.A.1.2.1); rbsC (Spro_4899): Ribose ABC transport system, permease protein RbsC (TC 3.A.1.2.1); rbsB (Spro_4898): Ribose ABC transport system, periplasmic ribose-binding protein RbsB (TC 3.A.1.2.1); rbsK (Spro_4897): Ribokinase (EC 2.7.1.15); rbsR (Spro_4896): Transcriptional repressor of ribose utilization, LacI family.
